# LTA
Organism: Homo sapiens

Complexes listed under this subunit:
LTA x3 [PDB; PDB:4mxv]
LTA, LTB [CellChatDB, Guide2Pharma, ICELLNET; PMID 11239407]
Lymphotoxin-alpha-TNFRSF14 receptor complex: LTA x3, TNFRSF14 x3 [ComplexPortal; PMID 18613837, 14755292, 23524463, 9462508]
Lymphotoxin-alpha-TNFRSF1B receptor complex: LTA x3, TNFRSF1B x3 [ComplexPortal; PMID 21081755, 18613837, 33917839, 23524463, 14755292, 34445397]